Regulon: RutR regulon
Organism: Rhizobium leguminosarum bv. viciae 3841
Source: RegPrecise 3
Regulator type: Transcription factor
Regulation mode: repressor
Size: 20 genes in 5 operons
Method: comparative genomics reconstruction; positions are relative to the first gene's start codon
Biological process: Pyrimidine utilization
Effector: Uracil
Regulator family: TetR
Regulator locus tag: RL3715
Regulog: RutR - Rhizobiales

Regulated operons:
Operon pytM-pytH-pytN-pytO-pytQ-codA
  Site: TTTGAACCAAATGGTAAAAA at -33 (score 5.3)
  pytM (pRL90203): Predicted pyrimidine ABC transporter, substrate-binding protein
  pytH (pRL90204): Predicted hydrolase
  pytN (pRL90205): Predicted pyrimidine ABC transporter, ATP-binding protein
  pytO (pRL90206): Predicted pyrimidine ABC transporter, permease protein 1
  pytQ (pRL90207): Predicted pyrimidine ABC transporter, permease protein 2
  codA (pRL90208): Cytosine deaminase (EC 3.5.4.1)
Operon pydX-pydA
  Site: ATTTTACCGTTTGATAAATT at -78 (score 5.6)
  pydX (RL3707): Pyridine nucleotide-disulphide oxidoreductase associated with reductive pyrimidine catabolism
  pydA (RL3708): Dihydropyrimidine dehydrogenase [NADP+] (EC 1.3.1.2)
Operon pntD-pntA-pntB-pntC-cdd-deoD-deoC-deoA
  Site: TCTTTACCAGCTGAAAAATT at -155 (score 5.1)
  pntD (RL0196): Predicted nucleoside ABC transporter, substrate-binding protein
  pntA (RL0197): Predicted nucleoside ABC transporter, ATP-binding protein
  pntB (RL0198): Predicted nucleoside ABC transporter, permease protein 1
  pntC (RL0199): Predicted nucleoside ABC transporter, permease protein 2
  cdd (RL0200): Cytidine deaminase (EC 3.5.4.5)
  deoD (RL0201): Purine nucleoside phosphorylase (EC 2.4.2.1)
  deoC (RL0202): Deoxyribose-phosphate aldolase (EC 4.1.2.4)
  deoA (RL0203): Thymidine phosphorylase (EC 2.4.2.4)
Operon rutR
  Site: ATTTGACCGATTGGTAAACA at -162 (score 5.9)
  rutR (RL3715): Transcriptional regulator RutR of pyrimidine catabolism, TetR family
Operon pydC-RL3717-pydB
  Site: TGTTTACCAATCGGTCAAAT at -159 (score 5.6)
  pydC (RL3716): Beta-ureidopropionase (EC 3.5.1.6)
  RL3717: Hypothetical protein
  pydB (RL3718): Dihydropyrimidinase (EC 3.5.2.2)
